Relations of Homo sapiens ASPDH in HumanCyc, through Pathway Commons
Pathway Commons derived these pairs by rule from the database's reactions. Any PMIDs belong to those reactions, and may not test the pair.

ASPDH catalyses a step that follows the step catalysed by ACY3; AGA [PMID 10571008]; ASPA [PMID 17194761, 18280251]; ASPG [PMID 28542249]; ASRGL1 [PMID 19839645]; GOT1 [PMID 7460273]; GOT1L1; SLC1A1; SLC1A2; SLC1A6.
ASPDH catalyses a step that precedes the step catalysed by CPS1 [PMID 6249820, 7248316]; GLUL [PMID 8551033, 9359847]; GMPR; GMPR2; GNPDA1; GNPDA2; GOT1 [PMID 7460273]; GOT1L1; MDH1 [PMID 6625603]; MDH2 [PMID 20167786]; PCK1 [PMID 2981716, 13438893]; PCK2.
ASPDH controls consumption of L-aspartate(1-).
ASPDH controls production of ammonium; oxaloacetate(2-).